microRNA: mmu-miR-1958
Species: Mus musculus
Database: miRTarBase
Content: experimentally tested microRNA to target interactions; genes are those of the organism named

Weak evidence from HITS-CLIP, PMID 21258322 (4):
- Il5ra (interleukin 5 receptor, alpha)
- Prrx1 (paired related homeobox 1)
- Rdh1 (retinol dehydrogenase 1 (all trans))
- Tigd3 (tigger transposable element derived 3)

Weak evidence from HITS-CLIP, PMID 23142080 (4):
- Galnt4 (polypeptide N-acetylgalactosaminyltransferase 4)
- Hao1 (hydroxyacid oxidase 1, liver)
- St6gal1 (beta galactoside alpha 2,6 sialyltransferase 1)
- Zfhx3 (zinc finger homeobox 3)

Weak evidence from HITS-CLIP, PMID 23597149 (1):
- Pigr (polymeric immunoglobulin receptor)

Weak evidence from HITS-CLIP, PMID 25083871 (23):
- Baiap2 (brain-specific angiogenesis inhibitor 1-associated protein 2)
- Ap1g1 (adaptor protein complex AP-1, gamma 1 subunit)
- Dll1 (delta like canonical Notch ligand 1)
- Spast (spastin)
- Zbed4 (zinc finger, BED type containing 4)
- Bend4 (BEN domain containing 4)
- Ankrd28 (ankyrin repeat domain 28)
- Cnot4 (CCR4-NOT transcription complex, subunit 4)
- Chrnb2 (cholinergic receptor nicotinic beta 2 subunit)
- Braf (B-Raf proto-oncogene, serine/threonine kinase)
- Eps15 (EGFR pathway substrate 15)
- Fzd3 (frizzled class receptor 3)
- Fbxl17 (F-box and leucine-rich repeat protein 17)
- Dbndd2 (dysbindin domain containing 2)
- Chmp5 (charged multivesicular body protein 5)
- Peak1 (pseudopodium-enriched atypical kinase 1)
- Ilkap (integrin-linked kinase-associated serine/threonine phosphatase 2C)
- Nacc2 (nucleus accumbens associated 2, BEN and BTB (POZ) domain containing)
- Zdhhc5 (zinc finger, DHHC domain containing 5)
- Nhsl1 (NHS like 1)
- Haus2 (HAUS augmin-like complex, subunit 2)
- Tnrc6a (trinucleotide repeat containing 6a)
- Ubr1 (ubiquitin protein ligase E3 component n-recognin 1)
